MNXR162623: reaction in the MetaNetX namespace

Reaction: Precorrin-1 (MNXM1093701) + S-adenosyl-L-homocysteine (MNXM1102167) = S-adenosyl-L-methionine (MNXM1363767) + uroporphyrinogen III (MNXM414)
Not balanced or not checked.

The same reaction in each source database:
- BiGG SAMU3: S-Adenosyl-L-homocysteine + Precorrin-1 = S-Adenosyl-L-methionine + 7 H+ + Uroporphyrinogen III
